D-JNKI-1
organism not stated, Comparative Toxicogenomics Database, MeSH C478085

D-JNKI-1 results in decreased activity of protein:
- JUN, MAPK10, MAPK8, MAPK9 (PMID 13679429)
